aldose 1-epimerase
Rhea reaction RHEA:28675

Enzyme classification: EC 5.1.3.3, aldose 1-epimerase
Equation: alpha-D-galactose = beta-D-galactose
Left side:
- alpha-D-galactose [α-D-galactose]: CHEBI:28061; formula C6H12O6, charge 0; SMILES OC[C@H]1O[C@H](O)[C@H](O)[C@@H](O)[C@H]1O
Right side:
- beta-D-galactose [β-D-galactose]: CHEBI:27667; formula C6H12O6, charge 0; SMILES OC[C@H]1O[C@@H](O)[C@H](O)[C@@H](O)[C@H]1O
Reaction SMILES (left to right): OC[C@H]1O[C@H](O)[C@H](O)[C@@H](O)[C@H]1O>>OC[C@H]1O[C@@H](O)[C@H](O)[C@@H](O)[C@H]1O
Status: approved, chemically balanced.
Gene Ontology function: GO:0004034 aldose 1-epimerase activity
Cross-references: Reactome R-HSA-9931853.1; EcoCyc ALDOSE1EPIM-RXN; MetaCyc ALDOSE1EPIM-RXN; KEGG R10619

Enzymes curated in Swiss-Prot (6 proteins, 6 organisms):
- Homo sapiens (Human): GALM, Galactose mutarotase (Q96C23; physiological direction right-to-left; experimental; PMID:12753898)
- Bos taurus (Bovine): GALM, Galactose mutarotase (Q5EA79; physiological direction right-to-left; by similarity)
- Mus musculus (Mouse): Galm, Galactose mutarotase (Q8K157; physiological direction right-to-left; by similarity)
- Pongo abelii (Sumatran orangutan) (Pongo pygmaeus abelii): GALM, Galactose mutarotase (Q5R8U1; physiological direction right-to-left; by similarity)
- Rattus norvegicus (Rat): Galm, Galactose mutarotase (Q66HG4; physiological direction right-to-left; by similarity)
- Sus scrofa (Pig): GALM, Galactose mutarotase (Q9GKX6; physiological direction right-to-left; by similarity)

Literature: PMID:13799037, PMID:14915955, PMID:13159947, PMID:15026423, PMID:9778377, PMID:12717027, PMID:13799038
